Regulator: CYP2R1
Type: protein
Organism: Homo sapiens
Identifier: Q6VVX0
Protein name: Vitamin D 25-hydroxylase

Targets:
CYP2R1 up-regulates the quantity of calcidiol (small molecule) by chemical modification. PMID 30080183
CYP2R1 down-regulates the quantity of vitamin D (small molecule) by chemical modification. PMID 30080183